One subsystem of Human-GEM, a genome-scale metabolic model of Homo sapiens: 60 reactions and 55 genes.

1. ATP:(R)-glycerate 3-phosphotransferase, EC 2.7.1.31
   ATP + glycerate → 3-phospho-D-glycerate + ADP + H+  (cytosol)
   Genes: GLYCTK
   Evidence: PMID 16753811, 216417, 2537226, 6252205

2. 3-Phospho-D-glycerate:NAD+ 2-oxidoreductase, EC 1.1.1.95
   3-phospho-D-glycerate + NAD+ ⇌ 3-phosphonooxypyruvate + H+ + NADH  (cytosol)
   Genes: PHGDH or UBAC2
   Evidence: PMID 14645240

3. 3-Phosphoserine:2-oxoglutarate aminotransferase, EC 2.6.1.52
   3-phosphonooxypyruvate + glutamate ⇌ 3-phosphoserine + AKG  (cytosol)
   Genes: PSAT1
   Evidence: PMID 12633500, 6089514

4. O-phospho-L-serine phosphohydrolase, EC 3.1.3.3
   3-phosphoserine + H2O → Pi + serine  (cytosol)
   Genes: PSPH
   Evidence: PMID 4307821

5. 5,10-Methylenetetrahydrofolate:glycine hydroxymethyltransferase, EC 2.1.2.1
   serine + THF ⇌ 5,10-methylene-THF + glycine + H2O  (cytosol)
   Genes: SHMT1
   Evidence: PMID 10762066, 6821365, 8505317

6. S-Adenosyl-L-methionine:glycine N-methyltransferase, EC 2.1.1.20
   glycine + SAM → H+ + SAH + sarcosine  (cytosol)
   Genes: GNMT
   Evidence: PMID 9597750

7. L-Arginine:glycine amidinotransferase, EC 2.1.4.1
   arginine + glycine ⇌ guanidinoacetate + ornithine  (cytosol)
   Genes: GATM
   Evidence: PMID 15465786, 9148748

8. Formation of Hexanoyl-Glycine, EC 2.3.1.13
   glycine + hexanoyl-CoA → CoA + H+ + Hexanoyl-Glycine  (cytosol)
   Genes: GLYAT
   Evidence: PMID 500826, 8283379, 22133302, 8725270

9. Formation of Suberyl-Glycine, EC 2.3.1.13
   glycine + suberyl-CoA → CoA + H+ + Suberyl-Glycine  (cytosol)
   Genes: GLYAT
   Evidence: PMID 2775902, 947635

10. L-serine ammonia-lyase, EC 4.3.1.17, 4.3.1.19
   serine → H+ + NH3 + pyruvate  (cytosol)
   Genes: SDS or SDSL or SRR
   Evidence: PMID 4433562

11. L-Serine:pyruvate aminotransferase, EC 2.6.1.51
   pyruvate + serine → alanine + hydroxypyruvate  (cytosol)
   Genes: AGXT
   Evidence: PMID 10347152, 6469715

12. aminoacylase (N-acetyl-L-alanine), EC 3.5.1.14
   H2O + N-acetyl-L-alanine ⇌ acetate + alanine  (cytosol)
   Genes: ACY1
   Evidence: PMID 9518469

13. gamma-glutamyltransferase (alanine to gamma-L-glutamyl-L-alanine), EC 2.3.2.2
   alanine + GSH ⇌ cys-gly + gamma-L-glutamyl-L-alanine  (cytosol)
   Genes: GGT5 or GGT1 or GGTLC2 or GGT7 or GGT6 or GGTLC3
   Evidence: PMID 7892271

14. hydroxypyruvate aldose-ketose-isomerase, EC 5.3.1.22
   hydroxypyruvate → 2-hydroxy-3-oxopropanoate  (cytosol)
   Genes: HYI

15. L-serine hydro-lyase, EC 4.3.1.17, 4.3.1.19
   serine → dehydroalanine + H2O  (cytosol)
   Genes: SDS or SDSL or SRR
   Evidence: PMID 4433562

16. 2-aminoacrylate aminohydrolase, EC 4.3.1.17, 4.3.1.19
   dehydroalanine + H2O → H+ + NH3 + pyruvate  (cytosol)
   Genes: SDS or SDSL or SRR
   Evidence: PMID 15618015, 4156834

17. ATP:(R)-glycerate 3-phosphotransferase, EC 2.7.1.31
   ATP + glycerate → 3-phospho-D-glycerate + ADP + H+  (mitochondria)
   Genes: GLYCTK
   Evidence: PMID 16753811, 216417, 2537226, 6252205

18. glycine N-acyltransferase (isobutyrylglycine), EC 2.3.1.13
   CoA + H+ + isobutyrylglycine ⇌ glycine + isobutyryl-CoA  (mitochondria)
   Genes: GLYAT or GLYATL2
   Evidence: PMID 3707752

19. glycine N-acyltransferase (isovalerylglycine), EC 2.3.1.13
   CoA + H+ + isovalerylglycine ⇌ glycine + isovaleryl-CoA  (mitochondria)
   Genes: GLYAT or GLYATL2 or GLYATL1
   Evidence: PMID 3707752

20. glycine-N-acyltransferase (3-methylcrotonoylglycine), EC 2.3.1.13
   3-methylcrotonoylglycine + CoA + H+ ⇌ 3-methylcrotonyl-CoA + glycine  (mitochondria)
   Genes: GLYAT
   Evidence: PMID 657530, 11406611

21. 3-methylbutanoyl-CoA:electron-transfer flavoprotein 2,3-oxidoreductase, EC 1.3.8.4, 1.3.8.5
   3-methylcrotonyl-CoA + FADH2 ⇌ FAD + isovaleryl-CoA  (mitochondria)
   Genes: IVD or ACADSB
   Evidence: PMID 3597357, 9214289

22. glycine N-acyltransferase (2-methylbutyryl-CoA), EC 2.3.1.13
   2-methylbutyryl-CoA + glycine ⇌ 2-methylbutyrylglycine + CoA + H+  (mitochondria)
   Genes: GLYAT or GLYATL2 or GLYATL1
   Evidence: PMID 3707752

23. Acetyl-CoA:glycine C-acetyltransferase, EC 2.3.1.29
   CoA + L-2-amino-3-oxobutanoic acid ⇌ acetyl-CoA + glycine  (mitochondria)
   Genes: GCAT

24. amino-acid N-acetyltransferase (N-acetyl-L-alanine), EC 2.3.1.1
   CoA + H+ + N-acetyl-L-alanine ⇌ acetyl-CoA + alanine  (mitochondria)
   Evidence: PMID 12594532, 12459178

25. Acetylation of Glycine
   acetyl-CoA + glycine → CoA + H+ + Acetyl-Glycine  (mitochondria)
   Evidence: PMID 24816252

26. Acetylation of Threonine
   acetyl-CoA + threonine → CoA + H+ + Acetyl-Threonine  (mitochondria)
   Evidence: PMID 24816252

27. Acetylation of Homoserine
   acetyl-CoA + homoserine → CoA + H+ + Acetylhomoserine  (mitochondria)
   Evidence: PMID 24816252

28. L-Alanine:glyoxylate aminotransferase, EC 2.6.1.44
   alanine + glyoxalate → glycine + pyruvate  (mitochondria)
   Genes: AGXT2 or AGXT

29. 5-aminolevulinate synthase (2-amino-3-oxoadipate to succinyl-CoA), EC 2.3.1.37
   2-amino-3-oxoadipate + CoA ⇌ glycine + succinyl-CoA  (mitochondria)
   Genes: ALAS1 or CPNE7
   Evidence: PMID 7592562

30. succinyl-CoA:glycine C-succinyltransferase (decarboxylating), EC 2.3.1.37
   glycine + H+ + succinyl-CoA → 5-aminolevulinate + CO2 + CoA  (mitochondria)
   Genes: ALAS1 or ALAS2 or CPNE7
   Evidence: PMID 7592562

31. 5,10-Methylenetetrahydrofolate:glycine hydroxymethyltransferase, EC 2.1.2.1
   5,10-methylene-THF + glycine + H2O ⇌ serine + THF  (mitochondria)
   Genes: SHMT2
   Evidence: PMID 10762066, 6821365, 8505317

32. dimethylglycine dehydrogenase (tetrahydrofolate), EC 1.5.8.4
   dimethylglycine + FAD + THF → 5,10-methylene-THF + FADH2 + sarcosine  (mitochondria)
   Genes: DMGDH
   Note: FAD/FADH2 stands for the covalent flavin of DMGDH, reoxidised by ETF as in MAR08439.

33. aminomethyltransferase ([protein]-N6-(S-aminomethyldihydrolipoyl)lysine), EC 2.1.2.10
   THF + [protein]-N6-(S-aminomethyldihydrolipoyl)lysine → [protein]-N6-(dihydrolipoyl)lysine + 5,10-methylene-THF + H+ + NH3  (mitochondria)
   Genes: GCSH and AMT
   Evidence: PMID 24798336

34. dihydrolipoyl dehydrogenase ([protein]-N6-(lipoyl)lysine), EC 1.8.1.4, 2.1.2.10
   [protein]-N6-(lipoyl)lysine + glycine + H+ → CO2 + [protein]-N6-(S-aminomethyldihydrolipoyl)lysine  (mitochondria)
   Genes: GCSH and GLDC
   Evidence: PMID 24798336

35. Formation of Propionyl-Glycine, EC 2.3.1.13
   glycine + propanoyl-CoA ⇌ CoA + H+ + Propionyl-Glycine  (mitochondria)
   Genes: GLYAT
   Note: https://www.springer.com/gp/book/9789400957800

36. Formation of Tiglylglycine, EC 2.3.1.13
   glycine + tiglyl-CoA ⇌ CoA + H+ + Tiglyl Glycine  (mitochondria)
   Genes: GLYAT
   Note: https://www.springer.com/gp/book/9789400957800

37. short-chain 2-methylacyl-CoA dehydrogenase (methacrylyl-CoA), EC 1.3.8.5, 1.3.8.1
   FADH2 + methacrylyl-CoA ⇌ FAD + isobutyryl-CoA  (mitochondria)
   Genes: ACAD8 or ACADSB
   Evidence: PMID 12855692, 6401712, 6874697, 3597357

38. (S)-2-methylbutanoyl-CoA:acceptor 2,3-oxidoreductase, EC 1.3.8.5, 1.3.8.1
   2-methylbutyryl-CoA + FAD ⇌ FADH2 + tiglyl-CoA  (mitochondria)
   Genes: ACAD8 or ACADSB
   Evidence: PMID 6401712

39. sarcosine:oxygen oxidoreductase (demethylating), EC 1.5.3.1
   FAD + H2O + sarcosine → FADH2 + formaldehyde + glycine  (peroxisome)
   Genes: SARDH or PIPOX

40. glycine:oxygen oxidoreductase (deaminating), EC 1.4.3.3
   FAD + glycine + H2O → FADH2 + glyoxalate + H+ + NH3  (peroxisome)
   Genes: DAO

41. L-Alanine:glyoxylate aminotransferase, EC 2.6.1.44
   alanine + glyoxalate → glycine + pyruvate  (peroxisome)
   Genes: AGXT

42. L-Serine:pyruvate aminotransferase, EC 2.6.1.51
   pyruvate + serine → alanine + hydroxypyruvate  (peroxisome)
   Genes: AGXT

43. aminoacetone:oxygen oxidoreductase(deaminating), EC 1.4.3.21
   aminoacetone + H2O + O2 → H+ + H2O2 + methylglyoxal + NH3  (cytosol)
   Genes: AOC3

44. (R)-Lactaldehyde:NAD+ oxidoreductase, EC 1.1.1.79, 1.1.1.81
   H+ + methylglyoxal + NADH → D-lactaldehyde + NAD+  (cytosol)

45. L-2-amino-3-oxobutanoic acid decarboxylation
   H+ + L-2-amino-3-oxobutanoic acid → aminoacetone + CO2  (mitochondria)

46. creatine kinase (creatine), EC 2.7.3.2
   ATP + creatine ⇌ ADP + creatine-phosphate + H+  (cytosol)
   Genes: CKM or CKMT2 or CKB or CKMT1A or CKMT1B

47. Trimethylaminoacetate:L-homosysteine S-methyltransferase, EC 2.1.1.5
   betaine + homocysteine → dimethylglycine + methionine  (cytosol)
   Genes: BHMT2 or BHMT

48. Dihydrolipoamide:NAD+ oxidoreductase, EC 1.8.1.4, 2.1.2.10
   H+ + lipoamide + NADH ⇌ dihydrolipoamide + NAD+  (mitochondria)
   Genes: DLD
   Evidence: PMID 2643922

49. dimethylglycine dehydrogenase (dimethylglycine), EC 1.5.8.4
   dimethylglycine + FAD + H2O → FADH2 + formaldehyde + sarcosine  (mitochondria)
   Genes: DMGDH

50. choline dehydrogenase (choline), EC 1.1.99.1
   choline + ubiquinone → betaine aldehyde + ubiquinol  (mitochondria)
   Genes: CHDH
   Evidence: PMID 1218095, 9630673, 34428349

51. p-cumic alcohol:NAD+ oxidoreductase, EC 1.2.1.8
   betaine aldehyde + H2O + NAD+ → betaine + 2 H+ + NADH  (mitochondria)
   Genes: ALDH7A1

52. ATP:L-homoserine O-phosphotransferase, EC 2.7.1.39
   ATP + homoserine → ADP + H+ + O-phospho-L-homoserine  (cytosol)

53. O-phospho-L-homoserine phosphate-lyase (adding water, EC 4.2.3.1
   H2O + O-phospho-L-homoserine → Pi + threonine  (cytosol)
   Genes: THNSL1

54. L-threonine acetaldehyde-lyase (glycine-forming)
   threonine → acetaldehyde + glycine  (cytosol)

55. L-threonine ammonia-lyase (2-oxobutanoate-forming), EC 4.3.1.19
   threonine → 2-oxobutyrate + H+ + NH3  (cytosol)
   Genes: SDS or SDSL

56. 2-oxobutyrate oxidation
   2-oxobutyrate + CoA + NAD+ → CO2 + NADH + propanoyl-CoA  (cytosol)

57. Tetrahydrofolate:L-glutamate gamma-ligase (ADP-forming), EC 6.3.2.17
   6 ATP + 6 glutamate + THF → 6 ADP + 6 H+ + 6 Pi + THF-hexaglutamate  (cytosol)
   Genes: FPGS
   Evidence: PMID 16859665, 2645826, 2695555, 7027025, 7142207

58. tetrahydropteroyl-poly-gamma-glutamate gamma-glutamylhydrolase, EC 3.4.19.9
   6 H2O + THF-hexaglutamate → 6 glutamate + THF  (cytosol)
   Genes: GGH
   Evidence: PMID 12909365, 16859665, 17171578

59. glycolate:NADP+ oxidoreductase, EC 1.1.1.79
   glyoxalate + H+ + NADPH → glycolate + NADP+  (cytosol)
   Genes: GRHPR

60. glycolate:oxygen 2-oxidoreductase, EC 1.1.3.15
   glycolate + O2 → glyoxalate + H2O2  (cytosol)
   Genes: HAO1

Genes: GLYCTK, GLYAT, GLYATL2, ACAD8, ACADSB, IVD, GLYATL1, PHGDH, UBAC2, PSAT1, PSPH, SHMT1, GCAT, SARDH, PIPOX, AOC3, SDS, SDSL, SRR, GNMT, ALAS1, CPNE7, AGXT, ACY1, HYI, GATM, CKM, CKMT2, CKB, CKMT1A, CKMT1B, BHMT2, BHMT, DMGDH, ALAS2, AGXT2, DAO, SHMT2, GGT5, GGT1, GGTLC2, GGT7, GGT6, GGTLC3, FPGS, GGH, DLD, GRHPR, HAO1, GCSH, GLDC, AMT, ALDH7A1, CHDH, THNSL1

Subsystem: Glycine, serine and threonine metabolism